TIGIT (Homo sapiens): relations recorded in PhosphoSitePlus

TIGIT has its phosphorylation controlled by FYN [PMID 23154388]; LCK [PMID 23154388].